Cofactor and Prosthetic Group Biosynthesis in Escherichia coli BL21(DE3) (part 1 of 2)
Subsystem of iB21_1397, a genome-scale metabolic model of Escherichia coli BL21(DE3). It holds 226 reactions and 178 genes.

- 5-amino-1-(5-phospho-D-ribosyl)imidazole + H2O + NAD+ → 4-Amino-2-methyl-5-phosphomethylpyrimidine + 2 Formate + 3 H+ + NADH in the cytosol. 4-amino-2-methyl-5-phosphomethylpyrimidine synthetase, encoded by thiC [B21_03824].
- 4-Amino-2-methyl-5-phosphomethylpyrimidine + ATP → 2-Methyl-4-amino-5-hydroxymethylpyrimidine diphosphate + ADP in the cytosol. Phosphomethylpyrimidine kinase (EC 2.7.4.7), encoded by thiD [B21_01995].
- 2-Methyl-4-amino-5-hydroxymethylpyrimidine diphosphate + H2O → 4-Amino-2-methyl-5-phosphomethylpyrimidine + H+ + Phosphate in the cytosol. 2-Methyl-4-amino-5-hydroxymethylpyrimidine diphosphatase, encoded by cof [B21_00402] or nudJ [B21_01140].
- 2-Methyl-4-amino-5-hydroxymethylpyrimidine diphosphate + 4-Methyl-5-(2-phosphoethyl)-thiazole + H+ → Diphosphate + Thiamin monophosphate in the cytosol. Thiamine-phosphate diphosphorylase (EC 2.5.1.3), encoded by thiE [B21_03823].
- ATP + Thiamin monophosphate → ADP + Thiamine diphosphate in the cytosol. Thiamine-phosphate kinase (EC 2.7.4.16), encoded by thiL [B21_00369].
- H2O + Thiamine diphosphate → H+ + Phosphate + Thiamin monophosphate in the cytosol. Thiamin pyrophosphatase (EC 3.6.1.-, 3.6.1.15), encoded by nudJ [B21_01140].
- ADP + H+ + Thiamine diphosphate → Adenosine thiamine triphosphate + Phosphate in the cytosol. ThDP adenylyl transferase (EC 2.7.7), no gene assigned.
- L-Aspartate + H+ → Beta-Alanine + CO2 in the cytosol. Aspartate 1-decarboxylase (EC 4.1.1.15, 4.1.1.11), encoded by panD [B21_00129].
- Beta-Alanine + ATP + (R)-Pantoate → AMP + H+ + (R)-Pantothenate + Diphosphate in the cytosol. Pantothenate synthase (EC 6.3.2.1), encoded by panC [B21_00131].
- ATP + (R)-Pantothenate → D-4'-Phosphopantothenate + ADP + H+ in the cytosol. Pantothenate kinase (EC 2.7.1.33), encoded by coaA [B21_03808].
- D-4'-Phosphopantothenate + CTP + L-Cysteine → N-((R)-4-Phosphopantothenoyl)-L-cysteine + CMP + H+ + Diphosphate in the cytosol. Phosphopantothenate-cysteine ligase (EC 6.3.2.5), encoded by dfp [B21_03448].
- N-((R)-4-Phosphopantothenoyl)-L-cysteine + H+ → CO2 + Pantetheine 4'-phosphate in the cytosol. Phosphopantothenoylcysteine decarboxylase (EC 4.1.1.36), encoded by dfp [B21_03448].
- ATP + H+ + Pantetheine 4'-phosphate → Dephospho-CoA + Diphosphate in the cytosol. Pantetheine-phosphate adenylyltransferase (EC 2.7.7.3), encoded by coaD [B21_03443].
- ATP + Dephospho-CoA → ADP + CoA + H+ in the cytosol. Dephospho-CoA kinase (EC 2.7.1.24), encoded by coaE [B21_00102].
- ATP + Dephospho-CoA → 2'-(5''-triphosphoribosyl)-3'-dephospho-CoA + Adenine in the cytosol. Triphosphoribosyl-dephospho-CoA synthase (EC 2.4.2.52), encoded by citG [B21_00570].
- L-Aspartate + Ubiquinone-8 → H+ + Iminoaspartate + Ubiquinol-8 in the cytosol. L-aspartate oxidase, encoded by nadB [B21_02432].
- Dihydroxyacetone phosphate + Iminoaspartate → 2 H2O + Phosphate + Quinolinate in the cytosol. Quinolinate synthase (EC 2.5.1.72), encoded by nadA [B21_00692].
- 2 H+ + 5-Phospho-alpha-D-ribose 1-diphosphate + Quinolinate → CO2 + Nicotinate D-ribonucleotide + Diphosphate in the cytosol. Nicotinate-nucleotide diphosphorylase (carboxylating) (EC 2.4.2.19), encoded by nadC [B21_00107].
- 5,6-Dimethylbenzimidazole + Nicotinate D-ribonucleotide → N1-(5-Phospho-alpha-D-ribosyl)-5,6-dimethylbenzimidazole + H+ + Nicotinate in the cytosol. Nicotinate-nucleotide dimethylbenzimidazole phosphoribosyltransferase (EC 2.4.2.21), encoded by cobT [B21_01889].
- N1-(5-Phospho-alpha-D-ribosyl)-5,6-dimethylbenzimidazole + H2O → Phosphate + N1-(alpha-D-ribosyl)-5,6-dimethylbenzimidazole in the cytosol. Alpha-ribazole 5-phosphate phosphatase (EC 3.1.3.73), encoded by cobC [B21_00596].
- Adenosine-GDP-cobinamide + N1-(alpha-D-ribosyl)-5,6-dimethylbenzimidazole → Adenosylcobalamin + GMP + H+ in the cytosol. Adenosylcobalamin 5'-phosphate synthase (EC 2.7.8.26), encoded by cobS [B21_01890].
- ATP + Cob(I)alamin + H+ ⇌ Adenosylcobalamin + Inorganic triphosphate in the cytosol. Cob(I)alamin adenosyltransferase (EC 2.5.1.17), encoded by btuR [B21_01256].
- ATP + Cobinamide + H+ ⇌ Adenosyl cobinamide + Inorganic triphosphate in the cytosol. Cobinamide adenyltransferase (EC 2.5.1.17), encoded by btuR [B21_01256].
- Adenosyl cobinamide + ATP → Adenosyl cobinamide phosphate + ADP + H+ in the cytosol. Adenosyl cobinamide kinase (EC 2.7.1.156), encoded by cobU [B21_01891].
- Adenosyl cobinamide phosphate + GTP + H+ → Adenosine-GDP-cobinamide + Diphosphate in the cytosol. Adenosyl cobinamide phosphate guanyltransferase (EC 2.7.7.62), encoded by cobU [B21_01891].
- N1-(5-Phospho-alpha-D-ribosyl)-5,6-dimethylbenzimidazole + Adenosine-GDP-cobinamide → Adenosylcobalamin-phosphate + GMP + H+ in the cytosol. Adenosylcobalamin phosphate synthase, encoded by cobS [B21_01890].
- Adenosylcobalamin-phosphate [cytosol] + H2O [periplasm] → Adenosylcobalamin [cytosol] + Phosphate [periplasm]. Adenosylcobalamin phosphate phosphatase, encoded by cobC [B21_00596].
- ATP + H2O + Nicotinate + 5-Phospho-alpha-D-ribose 1-diphosphate → ADP + Nicotinate D-ribonucleotide + Phosphate + Diphosphate in the cytosol. Nicotinic acid mononucleotide pyrophosphorylase (EC 6.3.4.21), encoded by pncB [B21_00942].
- L-Aspartate + Menaquinone 8 → H+ + Iminoaspartate + Menaquinol 8 in the cytosol. L-aspartate oxidase, encoded by nadB [B21_02432].
- L-Aspartate + Fumarate → H+ + Iminoaspartate + Succinate in the cytosol. L-aspartate oxidase (EC 1.5.99), encoded by nadB [B21_02432].
- L-Aspartate + O2 → Hydrogen peroxide + H+ + Iminoaspartate in the cytosol. L-aspartate oxidase (EC 1.4.3.16), encoded by nadB [B21_02432].
- 4-Methyl-5-(2-hydroxyethyl)-thiazole + ATP → 4-Methyl-5-(2-phosphoethyl)-thiazole + ADP + H+ in the cytosol. Hydroxyethylthiazole kinase (EC 2.7.1.50), encoded by thiM [B21_01996].
- 4-Amino-5-hydroxymethyl-2-methylpyrimidine + ATP → 4-Amino-2-methyl-5-phosphomethylpyrimidine + ADP + H+ in the cytosol. Hydroxymethylpyrimidine kinase (ATP) (EC 2.7.1.49), encoded by thiD [B21_01995] or pdxK [B21_02279].
- Apoprotein + CoA → Acyl carrier protein + H+ + Adenosine 3',5'-bisphosphate in the cytosol. Acyl-carrier protein synthase (EC 2.7.8.7), encoded by acpT [B21_03277] or acpS [B21_02421].
- Chorismate + L-Glutamine → 4-amino-4-deoxychorismate + L-Glutamate in the cytosol. 4-amino-4-deoxychorismate synthase (EC 2.6.1.85), encoded by pabA [B21_03163] and pabB [B21_01770].
- 4-amino-4-deoxychorismate → 4-Aminobenzoate + H+ + Pyruvate in the cytosol. 4-aminobenzoate synthase (EC 4.1.3.38), encoded by pabC [B21_01100].
- 4-Aminobenzoate + 6-hydroxymethyl-dihydropterin pyrophosphate → Dihydropteroate + Diphosphate in the cytosol. Dihydropteroate synthase (EC 2.5.1.15), encoded by folP [B21_02993].
- ATP + Dihydropteroate + L-Glutamate → ADP + 7,8-Dihydrofolate + H+ + Phosphate in the cytosol. Dihydrofolate synthase (EC 6.3.2.12, 6.3.2.17), encoded by folC [B21_02200].
- 7,8-Dihydrofolate + H+ + NADPH ⇌ NADP+ + 5,6,7,8-Tetrahydrofolate in the cytosol. Dihydrofolate reductase (EC 1.5.1.3), encoded by folM [B21_01565] or folA [B21_00051].
- Glyceraldehyde 3-phosphate + H+ + Pyruvate → CO2 + 1-deoxy-D-xylulose 5-phosphate in the cytosol. 1-deoxy-D-xylulose 5-phosphate synthase (EC 2.2.1.7), encoded by dxs [B21_00372].
- 1-deoxy-D-xylulose 5-phosphate + H+ + NADPH → 2-C-methyl-D-erythritol 4-phosphate + NADP+ in the cytosol. 1-deoxy-D-xylulose reductoisomerase (EC 1.1.1.267), encoded by dxr [B21_00170].
- 2-C-methyl-D-erythritol 4-phosphate + CTP + H+ → 4-(cytidine 5'-diphospho)-2-C-methyl-D-erythritol + Diphosphate in the cytosol. 2-C-methyl-D-erythritol 4-phosphate cytidylyltransferase (EC 2.7.7.60), encoded by ispD [B21_02562].
- 4-(cytidine 5'-diphospho)-2-C-methyl-D-erythritol + ATP → 2-phospho-4-(cytidine 5'-diphospho)-2-C-methyl-D-erythritol + ADP + H+ in the cytosol. 4-(cytidine 5'-diphospho)-2-C-methyl-D-erythritol kinase (EC 2.7.1.148), encoded by ispE [B21_01193].
- 2-phospho-4-(cytidine 5'-diphospho)-2-C-methyl-D-erythritol → 2-C-methyl-D-erythritol 2,4-cyclodiphosphate + CMP in the cytosol. 2-C-methyl-D-erythritol 2,4-cyclodiphosphate synthase (EC 4.6.1.12), encoded by ispF [B21_02561].
- 2-C-methyl-D-erythritol 2,4-cyclodiphosphate + 2 Flavodoxin reduced + H+ → 2 Flavodoxin semi oxidized + 1-hydroxy-2-methyl-2-(E)-butenyl 4-diphosphate + H2O in the cytosol. 2C-methyl-D-erythritol 2,4 cyclodiphosphate dehydratase, encoded by (fldB [B21_02690] and ispG [B21_02369]) or (fldA [B21_00632] and ispG [B21_02369]).
- 1-hydroxy-2-methyl-2-(E)-butenyl 4-diphosphate + H+ + NADH → Dimethylallyl diphosphate + H2O + NAD+ in the cytosol. 1-hydroxy-2-methyl-2-(E)-butenyl 4-diphosphate reductase (dmpp) (EC 1.17.1.2), encoded by ispH [B21_00032].
- Dimethylallyl diphosphate + Isopentenyl diphosphate → Geranyl diphosphate + Diphosphate in the cytosol. Dimethylallyltranstransferase (EC 2.5.1.1), encoded by ispA [B21_00373].
- Geranyl diphosphate + Isopentenyl diphosphate → Farnesyl diphosphate + Diphosphate in the cytosol. Geranyltranstransferase (EC 2.5.1.10), encoded by ispA [B21_00373].
- Farnesyl diphosphate + H2O + Protoheme → Heme O + Diphosphate in the cytosol. Heme O synthase (EC 2.5.1.-), encoded by cyoE [B21_00383].
- Farnesyl diphosphate + 5 Isopentenyl diphosphate → All-trans-Octaprenyl diphosphate + 5 Diphosphate in the cytosol. Octaprenyl pyrophosphate synthase (EC 2.5.1.90), encoded by ispB [B21_03003].
- 4-Hydroxybenzoate + All-trans-Octaprenyl diphosphate → 3-Octaprenyl-4-hydroxybenzoate + Diphosphate in the cytosol. Hydroxybenzoate octaprenyltransferase (EC 2.5.1.39), encoded by ubiA [B21_03872].
- 3-Octaprenyl-4-hydroxybenzoate + H+ → 2-Octaprenylphenol + CO2 in the cytosol. Octaprenyl-hydroxybenzoate decarboxylase (EC 4.1.1.98), encoded by ubiD [B21_03683] and ubiX [B21_02196].
- 2-Octaprenylphenol + 2 ATP + 3 H2O + NAD+ → 2-Octaprenyl-6-hydroxyphenol + 2 ADP + 3 H+ + NADH + 2 Phosphate in the cytosol. 2-Octaprenylphenol hydroxylase (anaerobic), no gene assigned.
- 2-Octaprenyl-6-hydroxyphenol + S-Adenosyl-L-methionine → 2-Octaprenyl-6-methoxyphenol + S-Adenosyl-L-homocysteine + H+ in the cytosol. 2-octaprenyl-6-hydroxyphenol methylase (EC 2.1.1.222), encoded by ubiG [B21_02117].
- 2-Octaprenyl-6-methoxyphenol + 0.5 O2 → 2-Octaprenyl-6-methoxy-1,4-benzoquinol in the cytosol. 2-octaprenyl-6-methoxyphenol hydroxylase, encoded by ubiH [B21_02702].
- 2-Octaprenyl-6-methoxy-1,4-benzoquinol + S-Adenosyl-L-methionine → 2-Octaprenyl-3-methyl-6-methoxy- 1,4-benzoquinol + S-Adenosyl-L-homocysteine + H+ in the cytosol. 2-Octaprenyl-6-methoxy-benzoquinol methylase (EC 2.1.1.201), encoded by ubiE [B21_03675].
- 2-Octaprenyl-3-methyl-6-methoxy- 1,4-benzoquinol + 0.5 O2 → 2-Octaprenyl-3-methyl-5-hydroxy-6-methoxy-1,4-benzoquinol in the cytosol. 2-Octaprenyl-3-methyl-6-methoxy-1,4-benzoquinol hydroxylase, encoded by ubiF [B21_00621].
- 2-Octaprenyl-3-methyl-5-hydroxy-6-methoxy-1,4-benzoquinol + S-Adenosyl-L-methionine → S-Adenosyl-L-homocysteine + H+ + Ubiquinol-8 in the cytosol. 3-Dimethylubiquinonol 3-methyltransferase (EC 2.1.1.64), encoded by ubiG [B21_02117].
- 2-Octaprenyl-3-methyl-6-methoxy- 1,4-benzoquinol + 2 ATP + 3 H2O + NAD+ → 2-Octaprenyl-3-methyl-5-hydroxy-6-methoxy-1,4-benzoquinol + 2 ADP + 3 H+ + NADH + 2 Phosphate in the cytosol. 2-Octaprenyl-3-methyl-6-methoxy-1,4-benzoquinol hydroxylase (anaerobic), no gene assigned.
- 2-Octaprenyl-6-methoxyphenol + 2 ATP + 3 H2O + NAD+ → 2-Octaprenyl-6-methoxy-1,4-benzoquinol + 2 ADP + 3 H+ + NADH + 2 Phosphate in the cytosol. 2-octaprenyl-6-methoxyphenol hydroxylase (anaerobic), no gene assigned.
- 2-Octaprenylphenol + 0.5 O2 → 2-Octaprenyl-6-hydroxyphenol in the cytosol. 2-Octaprenylphenol hydroxylase, encoded by ubiB [B21_03677].
- 1,4-Dihydroxy-2-naphthoate + H+ + All-trans-Octaprenyl diphosphate → 2-Demethylmenaquinol 8 + CO2 + Diphosphate in the cytosol. 1,4-dihydroxy-2-naphthoate octaprenyltransferase (EC 2.5.1.74), encoded by menA [B21_03764].
- 2-Demethylmenaquinol 8 + S-Adenosyl-L-methionine → S-Adenosyl-L-homocysteine + H+ + Menaquinol 8 in the cytosol. S-adenosylmethione:2-demthylmenaquinole methyltransferase (menaquinone 8) (EC 2.1.1.163), encoded by ubiE [B21_03675].
- Farnesyl diphosphate + 8 Isopentenyl diphosphate → 8 Diphosphate + Undecaprenyl diphosphate in the cytosol. Undecaprenyl diphosphate synthase (EC 2.5.1.31), encoded by ispU [B21_00171].
- Isopentenyl diphosphate ⇌ Dimethylallyl diphosphate in the cytosol. Isopentenyl-diphosphate D-isomerase (EC 5.3.3.2), encoded by idi [B21_02684].
- 1-hydroxy-2-methyl-2-(E)-butenyl 4-diphosphate + H+ + NADH → H2O + Isopentenyl diphosphate + NAD+ in the cytosol. 1-hydroxy-2-methyl-2-(E)-butenyl 4-diphosphate reductase (ipdp) (EC 1.17.1.2), encoded by ispH [B21_00032].
- 2-C-methyl-D-erythritol 2,4-cyclodiphosphate + NADH → 1-hydroxy-2-methyl-2-(E)-butenyl 4-diphosphate + H2O + NAD+ in the cytosol. 2C-methyl-D-erythritol 2,4 cyclodiphosphate dehydratase, encoded by ispG [B21_02369].
- 1-deoxy-D-xylulose 5-phosphate + NAD+ + O-Phospho-4-hydroxy-L-threonine → CO2 + 2 H2O + H+ + NADH + Pyridoxine 5'-phosphate + Phosphate in the cytosol. Pyridoxine 5'-phosphate synthase, encoded by pdxA [B21_00055] and pdxJ [B21_02422].
- NAD+ + Pyridoxine 5'-phosphate → H+ + NADH + Pyridoxal 5'-phosphate in the cytosol. Pyridoxine 5'-phosphate oxidase (anaerboic, no gene assigned.
- D-Alanine + Pyridoxal 5'-phosphate → Pyridoxamine 5'-phosphate + Pyruvate in the cytosol. D-alanine transaminase, encoded by glyA [B21_02407] or ltaE [B21_00881].
- H2O + Pyridoxamine 5'-phosphate → Phosphate + Pyridoxamine in the cytosol. Hypothetical enyme (EC 3.1.3.74), no gene assigned.
- ATP + Pyridoxamine → ADP + H+ + Pyridoxamine 5'-phosphate in the cytosol. Pyridoxamine kinase (EC 2.7.1.35), encoded by pdxK [B21_02279].
- H2O + O2 + Pyridoxamine 5'-phosphate → Hydrogen peroxide + Ammonium + Pyridoxal 5'-phosphate in the cytosol. Pyridoxamine 5'-phosphate oxidase (EC 1.4.3.5), encoded by pdxH [B21_01598].
- L-Alanine + Pyridoxal 5'-phosphate → Pyridoxamine 5'-phosphate + Pyruvate in the cytosol. Alanine transaminase, encoded by ltaE [B21_00881] or glyA [B21_02407].
- H2O + Pyridoxal 5'-phosphate → Phosphate + Pyridoxal in the cytosol. Pyridoxal 5-phosphate phosphatase (EC 3.1.3.74), encoded by cof [B21_00402] or yigL [B21_03654].
- ATP + Pyridoxal → ADP + H+ + Pyridoxal 5'-phosphate in the cytosol. Pyridoxal kinase (EC 2.7.1.35), encoded by pdxY [B21_01596] or pdxK [B21_02279].
- O2 + Pyridoxine 5'-phosphate → Hydrogen peroxide + Pyridoxal 5'-phosphate in the cytosol. Pyridoxine 5'-phosphate oxidase (EC 1.4.3.5), encoded by pdxH [B21_01598].
- H2O + Pyridoxine 5'-phosphate → Phosphate + Pyridoxine in the cytosol. Pyridoxine 5-phosphate phosphatase (EC 3.1.3.74), no gene assigned.
- ATP + Pyridoxine → ADP + H+ + Pyridoxine 5'-phosphate in the cytosol. Pyridoxine kinase (EC 2.7.1.35), encoded by pdxK [B21_02279].
- ATP + Dehydroglycine + 1-deoxy-D-xylulose 5-phosphate + H+ + IscS with bound sulfur + NADPH → 4-Methyl-5-(2-phosphoethyl)-thiazole + AMP + CO2 + 2 H2O + IscS sulfur acceptor protein + NADP+ + Diphosphate in the cytosol. Thiazole phosphate synthesis, encoded by iscS [B21_02386] and thiF [B21_03822] and thiH [B21_03819] and thiI [B21_00375] and thiS [B21_03821].
- L-Cysteine + IscS sulfur acceptor protein → L-Alanine + IscS with bound sulfur in the cytosol. ISC Cysteine desulfuration, encoded by iscS [B21_02386].
- L-Alanine + Pimeloyl-[acyl-carrier protein] → 8-Amino-7-oxononanoate + Acyl carrier protein + CO2 in the cytosol. 8-amino-7-oxononanoate synthase (EC 2.3.1.47), encoded by bioF [B21_00760].
- 8-Amino-7-oxononanoate + S-Adenosyl-L-methionine ⇌ S-Adenosyl-4-methylthio-2-oxobutanoate + 7,8-Diaminononanoate in the cytosol. Adenosylmethionine-8-amino-7-oxononanoate transaminase (EC 2.6.1.62), encoded by bioA [B21_00758].
- ATP + CO2 + 7,8-Diaminononanoate → ADP + Dethiobiotin + 3 H+ + Phosphate in the cytosol. Dethiobiotin synthase (EC 6.3.3.3), encoded by bioD [B21_00762].
- [2Fe-2S] iron-sulfur cluster + S-Adenosyl-L-methionine + Dethiobiotin → [2Fe-1S] desulfurated iron-sulfur cluster + Biotin + 5'-Deoxyadenosine + H+ + L-Methionine in the cytosol. Biotin synthase, encoded by bioB [B21_00759].
- [2Fe-1S] desulfurated iron-sulfur cluster + IscS with bound sulfur + IscU scaffold protein → 4 H+ + IscS sulfur acceptor protein + IscU with bound [2Fe-2S] cluster in the cytosol. ISC [2Fe-2S] regeneration, encoded by iscS [B21_02386] and iscU [B21_02385].
- FADH2 + 2 Fe2+ + 2 IscS with bound sulfur + IscU with bound [2Fe-2S] cluster → FAD + 6 H+ + 2 IscS sulfur acceptor protein + IscU with two bound [2Fe-2S] clusters in the cytosol. ISC [2Fe-2S] Synthesis II, encoded by cyaY [B21_03631] and iscS [B21_02386] and iscU [B21_02385].
- FADH2 + 2 H+ + IscU with two bound [2Fe-2S] clusters → FAD + IscU with bound [4Fe-4S] cluster in the cytosol. ISC [4Fe-4S] Reduction, encoded by iscU [B21_02385].
- 4 H+ + IscU with bound [4Fe-4S] cluster → [4Fe-4S] iron-sulfur cluster + IscU scaffold protein in the cytosol. ISC [4Fe-4S] Transfer, encoded by iscA [B21_02384] and iscU [B21_02385].
- 2 [4Fe-4S] iron-sulfur cluster + Hydrogen peroxide + 2 H+ → 2 [3Fe-4S] damaged iron-sulfur cluster + 2 Iron (Fe3+) + 2 H2O in the cytosol. Iron-sulfur cluster damage (peroxide, spontaneous), spontaneous (no gene).
- [3Fe-4S] damaged iron-sulfur cluster + Fe2+ → [4Fe-4S] iron-sulfur cluster in the cytosol. Iron-sulfur cluster repair, encoded by ytfE [B21_04044].
- 2 [4Fe-4S] iron-sulfur cluster + 2 H+ + 2 Nitric oxide → 2 [3Fe-4S] damaged iron-sulfur cluster + 2 Iron (Fe3+) + H2O + Nitrous oxide in the cytosol. Iron-sulfur cluster damage (nitrous oxide, spontaneous), spontaneous (no gene).
- FADH2 + 2 Iron (Fe3+) → FAD + 2 Fe2+ + 2 H+ in the cytosol. Fe(III) reduction, encoded by fre [B21_03684].
- Fe2+ + Protoporphyrin → 2 H+ + Protoheme in the cytosol. Ferrochelatase (EC 4.99.1.1), encoded by hemH [B21_00431].
- FADH2 + 2 Fe2+ + 2 IscS with bound sulfur + IscU scaffold protein → FAD + 6 H+ + 2 IscS sulfur acceptor protein + IscU with bound [2Fe-2S] cluster in the cytosol. ISC [2Fe-2S] Synthesis, encoded by cyaY [B21_03631] and iscS [B21_02386] and iscU [B21_02385].
- 4 H+ + IscU with bound [2Fe-2S] cluster → [2Fe-2S] iron-sulfur cluster + IscU scaffold protein in the cytosol. ISC [2Fe-2S] Transfer, encoded by iscA [B21_02384] and iscU [B21_02385].
- ATP + FADH2 + 2 Fe2+ + H2O + SufBCD scaffold complex + 2 SufSE with bound sulfur → ADP + FAD + 7 H+ + Phosphate + SufBCD with bound [2Fe-2S] cluster + 2 SufSE sulfur acceptor complex in the cytosol. SUF [2Fe-2S] Synthesis, encoded by cyaY [B21_03631] and sufAB [B21_01642] and sufC [B21_01641] and sufD [B21_01640] and sufE [B21_01638] and sufS [B21_01639].
- ATP + FADH2 + 2 Fe2+ + H2O + SufBCD with bound [2Fe-2S] cluster + 2 SufSE with bound sulfur → ADP + FAD + 7 H+ + Phosphate + SufBCD with two bound [2Fe-2S] clusters + 2 SufSE sulfur acceptor complex in the cytosol. SUF [2Fe-2S] Synthesis II, encoded by cyaY [B21_03631] and sufAB [B21_01642] and sufC [B21_01641] and sufD [B21_01640] and sufE [B21_01638] and sufS [B21_01639].
- FADH2 + 2 H+ + SufBCD with two bound [2Fe-2S] clusters → FAD + SufBCD with bound [4Fe-4S] cluster in the cytosol. SUF [4Fe-4S] Reduction, encoded by sufAB [B21_01642] and sufC [B21_01641] and sufD [B21_01640].
- L-Cysteine + SufSE sulfur acceptor complex → L-Alanine + SufSE with bound sulfur in the cytosol. SUF Cysteine desulfuration, encoded by sufE [B21_01638] and sufS [B21_01639].
- [2Fe-1S] desulfurated iron-sulfur cluster + ATP + H2O + SufBCD scaffold complex + SufSE with bound sulfur → ADP + 5 H+ + Phosphate + SufBCD with bound [2Fe-2S] cluster + SufSE sulfur acceptor complex in the cytosol. SUF [2Fe-2S] regeneration, encoded by sufAB [B21_01642] and sufC [B21_01641] and sufD [B21_01640] and sufE [B21_01638] and sufS [B21_01639].
- Fe2+ + Sirohydrochlorin → 3 H+ + Siroheme in the cytosol. Sirohydrochlorin ferrochelatase (EC 4.99.1.4), encoded by cysG [B21_03171].
- [4Fe-4S] iron-sulfur cluster + 2 S-Adenosyl-L-methionine + H+ + NAD+ + Octanoate (protein bound) → [2Fe-2S] iron-sulfur cluster + 2 5'-Deoxyadenosine + 2 Fe2+ + Lipoate (protein bound) + 2 L-Methionine + NADH in the cytosol. Lipoate synthase, encoded by lipA [B21_00586].
- 5'-Deoxyadenosine + H2O → 5'-deoxyribose + Adenine in the cytosol. 5'-deoxyadenosine nuclosidase, encoded by mtn [B21_00157].
- IscS with bound sulfur + MoaD Protein with bound AMP + NADH → AMP + IscS sulfur acceptor protein + MoaD Protein with thiocarboxylate + NAD+ in the cytosol. MoaD sulfuration (nadh, assumed), encoded by iscS [B21_02386] and moaD [B21_00768].
- Cyclic pyranopterin monophosphate + Copper + 2 MoaD Protein with thiocarboxylate → 5 H+ + 2 MoaD Protein with carboxylate + Molybdopterin in the cytosol. Molybdopterin synthase, encoded by moaD [B21_00768] and moaE [B21_00769].
- ATP + H+ + MoaD Protein with carboxylate → MoaD Protein with bound AMP + Diphosphate in the cytosol. Molybdopterin synthase sulfurylase, encoded by moeB [B21_00810].
- ATP + H+ + Molybdopterin → Adenylated molybdopterin + Diphosphate in the cytosol. Molybdopterin adenylyltransferase (EC 2.7.7.75), encoded by mog [B21_00009].